EC 3.6.1.23: dUTP diphosphatase (BRENDA) (part 7 of 12)
Reaction: dUTP + H2O = dUMP + diphosphate

KM:
- Michaelis-Menten and ligand binding kinetics, overview. Thermodynamic parameters for the interaction between Plasmodium falciparum dUTPase and deoxyuridine derivatives at 25.2 °C and pH 7.0; Plasmodium falciparum [Quesada-Soriano 2008]
- Michaelis-Menten kinetics, kinetics analysis; Campylobacter jejuni [Musso-Buendia 2009]
- detailed pre-steady-state and steady-state kinetic analysis, quantitative kinetic model of the human dUTPase catalytic cycle, overview; Homo sapiens [Toth 2007]
- kinetics of dUTP binding; Drosophila melanogaster, Escherichia coli [Kovari 2004b]
- ligand binding constants; Escherichia coli [Kovari 2008]
- lower affinity for dUTP than strict dUTPases; Methanocaldococcus jannaschii [Huffman 2003]
- non-cooperative binding to 2'-dUMP, 1 molecule per enzyme subunit, kinetics and thermodynamics from isothermal titration microcalorimetry under different conditions, overview; Leishmania major [Dominguez-Perez 2004]
- steady-state kinetic analysis of the dual activities of the bifunctional enzyme, overview; Mycobacterium tuberculosis [Helt 2008]
- transient state kinetics of substrate binding to the S72A mutant dUTPase, stopped-flow measurements, overview. Comparative kinetics of formation of the enzyme-substrate complexes of the wild-type and S72A; Escherichia coli [Palmen 2008]
- 0.0001 mM for dUTP; Homo sapiens [Wist 1979]
- 0.00017 mM for dUTP (pH and temperature not specified in the publication); Homo sapiens [Palmen 2010]
- 0.00018 mM for dUTP; Escherichia coli [Larsson 1996b]
- 0.0002 mM for dUTPalphaS; Human alphaherpesvirus 1 [Bergman 1998]
- 0.00022 mM for dUTP (pH and temperature not specified in the publication); Escherichia coli [Palmen 2010]
- 0.0003 mM for dUTP; Human alphaherpesvirus 1 [Bergman 1998]
- 0.0004 mM for dUTP (at pH 7.6 and 25°C); Arabidopsis thaliana [Inoguchi 2015]
- 0.0004 mM for dUTP (pH 7.5, 25°C); Drosophila melanogaster [Kovari 2004a]
- 0.0005 mM for dUTP (25°C); Trypanosoma cruzi [Bernier-Villamor 2002]
- 0.0006 mM for dUTP (mutant enzyme C4S, with 1 mM MgCl2, in 0.5 mM bicine-NaOH, pH 7.8, at 25°C); Human gammaherpesvirus 4 [Freeman 2009]
- 0.0006 mM for dUTP (pH 7.5, 25°C, recombinant enzyme); Spbetavirus SPbeta [Persson 2005]
- 0.00066 mM for dUTP (pH 8.0, 25°C, recombinant enzyme); Campylobacter jejuni [Musso-Buendia 2009]
- 0.00071 mM for dUTP (wild type enzyme, without MgCl2, with dithiothreitol, in 0.5 mM bicine-NaOH, pH 7.8, at 25°C); Human gammaherpesvirus 4 [Freeman 2009]
- 0.0008 mM for dUTP (wild type enzyme, with 1 mM MgCl2, in 0.5 mM bicine-NaOH, pH 7.8, at 25°C); Human gammaherpesvirus 4 [Freeman 2009]
- 0.0009 mM for dUTP (wild type enzyme, in 1 mM HEPES pH 7.5, 100 mM KCl, and 5 mM MgCl2, at 20°C); Mycobacterium tuberculosis [Pecsi 2012]
- 0.00093 mM for dUTP (wild type enzyme, at pH 7.5 and 20°C); Escherichia coli [Zang 2018]
- 0.00094 mM for dUTP; Vaccinia virus [Roseman 1996]
- 0.00096 mM for dUTP (pH and temperature not specified in the publication); equine infectious anemia virus [Palmen 2010]
- 0.001 mM for dUTP; Homo sapiens, Drosophila melanogaster [Williams 1979, Giroir 1987]
- 0.001 mM for dUTP (wild type enzyme, in 1 mM HEPES pH 7.5 containing 100 mM KCl and 5 mM MgCl2, at 20°C); Homo sapiens [Pecsi 2010]
- 0.0011 mM for dUTP (DELTA-loop mutant enzyme, in 1 mM HEPES pH 7.5, 100 mM KCl, and 5 mM MgCl2, at 20°C); Mycobacterium tuberculosis [Pecsi 2012]
- 0.0011 mM for dUTP (at 25°C in 25 mM MES, 5 mM NaCl, 25 mM MgCl2, 1 mM beta-mercaptoethanol, at pH 7.0); Homo sapiens [Quesada-Soriano 2010]
- 0.0011 mM for dUTP (mutant enzyme R140K/H145W, at pH 7.5 and 20°C); Mycobacterium tuberculosis [Nagy 2016]
- 0.0011 mM for dUTP (pH 6.2-8.0); equine infectious anemia virus [Nord 1997]
- 0.0012 mM for dUTP (recombinant enzyme); Shrimp white spot syndrome virus [Liu 2005]
- 0.0013 mM for dUTP (mutant enzyme H145W, at pH 7.5 and 20°C); Mycobacterium tuberculosis [Nagy 2016]
- 0.0014 mM for dUTP (wild type enzyme, at pH 7.5 and 20°C); Mycobacterium tuberculosis [Nagy 2016]
- 0.0015 mM for dUTP (in presence of Mg2+, at low concentrations of dUTP); Escherichia coli [Greenberg 1962]
- 0.0016 mM for dUTP (wild type enzyme, at pH 8.0 and 25°C); Plasmodium falciparum [Recio 2011]
- 0.0017 mM for dUTP (mutant enzyme I117A, at pH 8.0 and 25°C); Plasmodium falciparum [Recio 2011]
- 0.0017 mM for dUTP (wild type enzyme, at pH 7.5 and 20°C); white spot syndrome virus [Zang 2018]
- 0.00173 mM for 2'-deoxy-5-fluoro-UTP (at 25°C in 25 mM MES, 5 mM NaCl, 25 mM MgCl2, 1 mM beta-mercaptoethanol, at pH 7.0); Plasmodium falciparum [Quesada-Soriano 2010]
- 0.00179 mM for dUTP (pH 7.4, 37°C, recombinant enzyme); Trypanosoma brucei [Castillo-Acosta 2008]
- 0.0018 mM for dUTP (at pH 7.5 and 20°C); Drosophila virilis [Benedek 2016]
- 0.0018 mM for dUTP (mutant enzyme F46A, at pH 8.0 and 25°C); Plasmodium falciparum [Recio 2011]
- 0.00187 mM for dUTP (at 25°C in 25 mM MES, 5 mM NaCl, 25 mM MgCl2, 1 mM beta-mercaptoethanol, at pH 7.0); Plasmodium falciparum [Quesada-Soriano 2010]
- 0.0019 mM for dUTP (mutant enzyme K96A, at pH 8.0 and 25°C); Plasmodium falciparum [Recio 2011]
- 0.0019 mM for dUTP (pH 7.0, 25°C, recombinant enzyme); Plasmodium falciparum [Quesada-Soriano 2008]
- 0.0019 mM for dUTP-Mg2+ (pH 7.0, 25°C, recombinant enzyme); Plasmodium falciparum [Quesada-Soriano 2008]
- 0.002 mM for dUTP; Bacillus subtilis [Price 1975]
- 0.002 mM for dUTP (mutant enzyme V160D, at pH 7.5 and 20°C); white spot syndrome virus [Zang 2018]
- 0.0021 mM for dUTP (mutant enzyme D170G, at pH 7.5 and 20°C); white spot syndrome virus [Zang 2018]
- 0.0021 mM for dUTP (pH 8, 25°C); Leishmania major [Hidalgo-Zarco 2001]
- 0.0024 mM for dUTP (pH 5.7-6.2, recombinant enzyme); Plasmodium falciparum [Whittingham 2005]
- 0.0025 mM for dUTP (enzyme form DUT-N and DUT-M); Homo sapiens [Ladner 1996]
- 0.0025 mM for dUTP (mutant enzyme K150A, at pH 7.5 and 20°C); white spot syndrome virus [Zang 2018]
- 0.0026 mM for dUTP (mutant enzyme K150E, at pH 7.5 and 20°C); white spot syndrome virus [Zang 2018]
- 0.0026 mM for dUTP (mutant enzyme R158A, at pH 7.5 and 20°C); white spot syndrome virus [Zang 2018]
- 0.0026 mM for dUTP (mutant enzyme R158E, at pH 7.5 and 20°C); white spot syndrome virus [Zang 2018]
- 0.0027 mM for dUTP-Co2+ (pH 7.0, 25°C, recombinant enzyme); Plasmodium falciparum [Quesada-Soriano 2008]
- 0.0028 mM for dUTP (mutant enzyme DELTA170-171, at pH 7.5 and 20°C); white spot syndrome virus [Zang 2018]
- 0.0029 mM for dUTP (mutant enzyme R24T, at pH 7.5 and 20°C); white spot syndrome virus [Zang 2018]
- 0.003 mM for dUTP; Homo sapiens [Ingraham 1982, Caradonna 1984]
- 0.0032 mM for dUTP (mutant enzyme R158W, at pH 7.5 and 20°C); white spot syndrome virus [Zang 2018]
- 0.0036 mM for dUTP; Human alphaherpesvirus 2 [Williams 1987]
- 0.0036 mM for dUTP (mutant enzyme F158W, in 1 mM HEPES pH 7.5 containing 100 mM KCl and 5 mM MgCl2, at 20°C); Homo sapiens [Pecsi 2010]
- 0.0036 mM for dUTP (pH 7.4, 20°C, recombinant wild-type enzyme); Homo sapiens [Toth 2007]
- 0.0037 mM for dUTP (in presence of 1 mM Mg2+); equine infectious anemia virus [Shao 1997]
- 0.004 mM for dUTP (enzyme from uninfected KB cells); Homo sapiens [Williams 1984b]
- 0.004 mM for dUTP (in absence of Mg2+, at low concentrations of dUTP); Escherichia coli [Greenberg 1962]
- 0.004 mM for dUTP (in the presence of 5 mM Mg2+, at pH 8.2 and 25°C); Dugesia ryukyuensis [Alam 2019]
- 0.0042 mM for dUTP (mutant enzyme R24T/S115R/D170G, at pH 7.5 and 20°C); white spot syndrome virus [Zang 2018]
- 0.0045 mM for dUTP; Acholeplasma laidlawii, Leishmania major [Williams 1984a, Camacho 2000]
- 0.0045 mM for dUTP (mutant enzyme S115R, at pH 7.5 and 20°C); white spot syndrome virus [Zang 2018]
- 0.0048 mM for dUTP (enzyme from herpes simplex virus type 1 infected KB cells); Human alphaherpesvirus 1 [Williams 1984b]
- 0.005 mM for dUTP (mutant enzyme F166Y, at pH 7.5 and 20°C); white spot syndrome virus [Zang 2018]
- 0.0052 mM for dUTP (mutant enzyme D131S, with 1 mM MgCl2, in 0.5 mM bicine-NaOH, pH 7.8, at 25°C); Human gammaherpesvirus 4 [Freeman 2009]
- 0.0052 mM for dUTP (mutant enzyme F158A, in 1 mM HEPES pH 7.5 containing 100 mM KCl and 5 mM MgCl2, at 20°C); Homo sapiens [Pecsi 2010]
- 0.0052 mM for dUTP (mutant enzyme R166S, at pH 7.5 and 20°C); Escherichia coli [Zang 2018]
- 0.0054 mM for dUTP (mutant enzyme R161K, at pH 7.5 and 20°C); white spot syndrome virus [Zang 2018]
- 0.006 mM for dUTP; Allium cepa [Pardo 1990]
- 0.006 mM for dUTP (wild type enzyme, without MgCl2, in 0.5 mM bicine-NaOH, pH 7.8, at 25°C); Human gammaherpesvirus 4 [Freeman 2009]
- 0.0061 mM for 2'-deoxy-5-fluoro-UTP (at 25°C in 25 mM MES, 5 mM NaCl, 25 mM MgCl2, 1 mM beta-mercaptoethanol, at pH 7.0); Homo sapiens [Quesada-Soriano 2010]
- 0.0062 mM for dUDP (25°C); Trypanosoma cruzi [Bernier-Villamor 2002]
- 0.0067 mM for dUTP (mutant enzyme R24T/S115R, at pH 7.5 and 20°C); white spot syndrome virus [Zang 2018]
- 0.0067 mM for dUTP (mutant enzyme T138STOP, at pH 7.5 and 20°C); Mycobacterium tuberculosis [Nagy 2016]
- 0.007 mM for dUTP (mutant enzyme D131N, with 1 mM MgCl2, in 0.5 mM bicine-NaOH, pH 7.8, at 25°C); Human gammaherpesvirus 4 [Freeman 2009]
- 0.0071 mM for dUTP (mutant enzyme D170L, at pH 7.5 and 20°C); white spot syndrome virus [Zang 2018]
- 0.0073 mM for dUTP (in the presence of 5 mM Mn2+, at pH 8.2 and 25°C); Dugesia ryukyuensis [Alam 2019]
- 0.008 mM for dUTP; Escherichia coli [Greenberg 1962]
- 0.008 mM for dUTP (mutant enzyme R268A, with 1 mM MgCl2, in 0.5 mM bicine-NaOH, pH 7.8, at 25°C); Human gammaherpesvirus 4 [Freeman 2009]
- 0.0082 mM for dUTP (mutant enzyme G143STOP, at pH 7.5 and 20°C); Mycobacterium tuberculosis [Nagy 2016]
- 0.009 mM for dUTP (mutant enzyme D131S/G78D, with 1 mM MgCl2, in 0.5 mM bicine-NaOH, pH 7.8, at 25°C); Human gammaherpesvirus 4 [Freeman 2009]
- 0.0094 mM for dATP (in the presence of 5 mM Mg2+, at pH 8.2 and 25°C); Dugesia ryukyuensis [Alam 2019]
- 0.0117 mM for dUTP (pH 8.5, 50°C, recombinant enzyme); Paramecium bursaria Chlorella virus 1 [Zhang 2005]
- 0.012 mM for dUTP; Escherichia coli, Rattus norvegicus [Shlomai 1978, Hokari 1982, Hokari 1987]
- 0.013 mM for dUTP (mutant enzyme D34N, at pH 7.5 and 20°C); white spot syndrome virus [Zang 2018]
- 0.013 mM for dUTP (mutant enzyme T22R/R116S, at pH 7.5 and 20°C); Escherichia coli [Zang 2018]
- 0.0132 mM for dUTP (wild type enzyme, in 50 mM HEPES (pH 7.5), 5 mM MgCl2, 1 mM MnCl2, 0.5 mM NiCl2, at 30°C); Saccharomyces cerevisiae [Tchigvintsev 2011]
- 0.0137 mM for dUTP-Mn2+ (pH 7.0, 25°C, recombinant enzyme); Plasmodium falciparum [Quesada-Soriano 2008]
- 0.0142 mM for dUTP (mutant enzyme Q114A, in 50 mM HEPES (pH 7.5), 5 mM MgCl2, 1 mM MnCl2, 0.5 mM NiCl2, at 30°C); Saccharomyces cerevisiae [Tchigvintsev 2011]
- 0.016 mM for dUTP; Escherichia coli [Larsson 1996b]
- 0.021 mM for dUTP (mutant enzyme DELTA134-153, at pH 7.5 and 20°C); white spot syndrome virus [Zang 2018]
- 0.025 mM for dUDP; Escherichia coli [Larsson 1996b]
- 0.0315 mM for dUTP (mutant enzyme R111A, in 50 mM HEPES (pH 7.5), 5 mM MgCl2, 1 mM MnCl2, 0.5 mM NiCl2, at 30°C); Saccharomyces cerevisiae [Tchigvintsev 2011]
- 0.035 mM for UTP (mutant enzyme Y88A, in 50 mM HEPES (pH 7.5), 5 mM MgCl2, 1 mM MnCl2, 0.5 mM NiCl2, at 30°C); Saccharomyces cerevisiae [Tchigvintsev 2011]
- 0.041 mM for dUTP (mutant enzyme Y88A, in 50 mM HEPES (pH 7.5), 5 mM MgCl2, 1 mM MnCl2, 0.5 mM NiCl2, at 30°C); Saccharomyces cerevisiae [Tchigvintsev 2011]
- 0.0447 mM for dITP (wild type enzyme, in 50 mM HEPES (pH 7.5), 5 mM MgCl2, 1 mM MnCl2, 0.5 mM NiCl2, at 30°C); Saccharomyces cerevisiae [Tchigvintsev 2011]
- 0.0627 mM for dUDP (pH 8, 25°C); Leishmania major [Hidalgo-Zarco 2001]
- 0.077 mM for dCTP (in the presence of 5 mM Mg2+, at pH 8.2 and 25°C); Dugesia ryukyuensis [Alam 2019]
- 0.11 mM for dTTP (in the presence of 5 mM Mg2+, at pH 8.2 and 25°C); Dugesia ryukyuensis [Alam 2019]
- 0.13 mM for dUDP; Escherichia coli [Larsson 1996b]
- 0.17 mM for dUDP; Leishmania major [Camacho 2000]
- 0.21 mM for dGTP (in the presence of 5 mM Mg2+, at pH 8.2 and 25°C); Dugesia ryukyuensis [Alam 2019]
- 0.26 mM for dTTP; equine infectious anemia virus [Nord 1997]
- 0.29 mM for dTTP (at 25°C in 25 mM MES, 5 mM NaCl, 25 mM MgCl2, 1 mM beta-mercaptoethanol, at pH 7.0); Plasmodium falciparum [Quesada-Soriano 2010]
- 0.4 mM for dTTP; Human alphaherpesvirus 1 [Bergman 1998]
- 0.438 mM for beta-L-2'-dUTP (at 25°C in 25 mM MES, 5 mM NaCl, 25 mM MgCl2, 1 mM beta-mercaptoethanol, at pH 7.0); Plasmodium falciparum [Quesada-Soriano 2010]
- 0.45 mM for dUTP (D90N mutant enzyme, pH 7.8, room temperature); Escherichia coli [Barabas 2004]
- 0.465 mM for dCTP (at 25°C in 25 mM MES, 5 mM NaCl, 25 mM MgCl2, 1 mM beta-mercaptoethanol, at pH 7.0); Plasmodium falciparum [Quesada-Soriano 2010]
- 0.5 mM for dUTP (wild-type enzyme, pH 7.8, room temperature); Escherichia coli [Barabas 2004]
- 0.523 mM for beta-L-2'-dUTP (at 25°C in 25 mM MES, 5 mM NaCl, 25 mM MgCl2, 1 mM beta-mercaptoethanol, at pH 7.0); Homo sapiens [Quesada-Soriano 2010]
- 0.54 mM for UTP (at 25°C in 25 mM MES, 5 mM NaCl, 25 mM MgCl2, 1 mM beta-mercaptoethanol, at pH 7.0); Homo sapiens [Quesada-Soriano 2010]
- 0.571 mM for UTP (at 25°C in 25 mM MES, 5 mM NaCl, 25 mM MgCl2, 1 mM beta-mercaptoethanol, at pH 7.0); Plasmodium falciparum [Quesada-Soriano 2010]
- 0.64 mM for dTTP (pH 7.5, 25°C); Drosophila melanogaster [Kovari 2004a]
- 0.687 mM for dCTP (at 25°C in 25 mM MES, 5 mM NaCl, 25 mM MgCl2, 1 mM beta-mercaptoethanol, at pH 7.0); Homo sapiens [Quesada-Soriano 2010]
- 0.761 mM for dTTP (at 25°C in 25 mM MES, 5 mM NaCl, 25 mM MgCl2, 1 mM beta-mercaptoethanol, at pH 7.0); Homo sapiens [Quesada-Soriano 2010]
- 1 mM for dCTP; Human alphaherpesvirus 1 [Bergman 1998]
- 1 mM for UTP; Human alphaherpesvirus 1 [Bergman 1998]
- 1.13 mM for dATP (at 25°C in 25 mM MES, 5 mM NaCl, 25 mM MgCl2, 1 mM beta-mercaptoethanol, at pH 7.0); Plasmodium falciparum [Quesada-Soriano 2010]
- 1.96 mM for dGTP (at 25°C in 25 mM MES, 5 mM NaCl, 25 mM MgCl2, 1 mM beta-mercaptoethanol, at pH 7.0); Plasmodium falciparum [Quesada-Soriano 2010]
- 2.3 mM for dCTP (pH 7.5, 25°C); Drosophila melanogaster [Kovari 2004a]
- 3.788 mM for dUTP (at pH 8.0 and 37°C); African swine fever virus [Li 2019b]

kcat:
- 0.0003 s-1 for dUTP (D90N mutant enzyme, pH 7.8, room temperature); Escherichia coli [Barabas 2004]
- 0.00089 s-1 for dUTP (mutant enzyme G143STOP, at pH 7.5 and 20°C); Mycobacterium tuberculosis [Nagy 2016]
- 0.0035 s-1 for dUTP (mutant enzyme T138STOP, at pH 7.5 and 20°C); Mycobacterium tuberculosis [Nagy 2016]
- 0.0045 s-1 for dUTP (mutant enzyme R140K/H145W, at pH 7.5 and 20°C); Mycobacterium tuberculosis [Nagy 2016]
- 0.007 s-1 for dUTP (mutant enzyme D49N/F158W, in 1 mM HEPES pH 7.5 containing 100 mM KCl and 5 mM MgCl2, at 20°C); Homo sapiens [Takacs 2010]
- 0.024 s-1 for dUTP (mutant enzyme D28N/H145W, in 1 mM HEPES pH 7.5 containing 100 mM KCl and 5 mM MgCl2, at 20°C); Mycobacterium tuberculosis [Takacs 2010]
- 0.04 s-1 for dUTP (mutant enzyme D131N, with 1 mM MgCl2, in 0.5 mM bicine-NaOH, pH 7.8, at 25°C); Human gammaherpesvirus 4 [Freeman 2009]
- 0.04 s-1 for dUTP (mutant enzyme D131S, with 1 mM MgCl2, in 0.5 mM bicine-NaOH, pH 7.8, at 25°C); Human gammaherpesvirus 4 [Freeman 2009]
- 0.053 s-1 for dUTP (mutant enzyme R161K, at pH 7.5 and 20°C); white spot syndrome virus [Zang 2018]
- 0.06 s-1 for dUTP (mutant enzyme R268A, with 1 mM MgCl2, in 0.5 mM bicine-NaOH, pH 7.8, at 25°C); Human gammaherpesvirus 4 [Freeman 2009]
- 0.1 s-1 for dTTP (pH 7.5, 25°C); Drosophila melanogaster [Kovari 2004a]
- 0.18 s-1 for dUTP (mutant enzyme D131S/G78D, with 1 mM MgCl2, in 0.5 mM bicine-NaOH, pH 7.8, at 25°C); Human gammaherpesvirus 4 [Freeman 2009]
- 0.32 s-1 for dUTP (mutant enzyme F158A, in 1 mM HEPES pH 7.5 containing 100 mM KCl and 5 mM MgCl2, at 20°C); Homo sapiens [Pecsi 2010]
- 0.45 s-1 for dUTP (mutant enzyme R24T, at pH 7.5 and 20°C); white spot syndrome virus [Zang 2018]
- 0.51 s-1 for dUTP (mutant enzyme R24T/S115R, at pH 7.5 and 20°C); white spot syndrome virus [Zang 2018]
- 0.53 s-1 for dUTP (mutant enzyme D170L, at pH 7.5 and 20°C); white spot syndrome virus [Zang 2018]
- 0.67 s-1 for dUTP (mutant enzyme DELTA134-153, at pH 7.5 and 20°C); white spot syndrome virus [Zang 2018]
- 0.7 s-1 for dCTP (pH 7.5, 25°C); Drosophila melanogaster [Kovari 2004a]
- 0.7 s-1 for dUTP (mutant enzyme H145W, at pH 7.5 and 20°C); Mycobacterium tuberculosis [Nagy 2016]
- 0.88 s-1 for dUTP (DELTA-loop mutant enzyme, in 1 mM HEPES pH 7.5, 100 mM KCl, and 5 mM MgCl2, at 20°C); Mycobacterium tuberculosis [Pecsi 2012]
- 0.92 s-1 for dUTP (mutant enzyme D34N, at pH 7.5 and 20°C); white spot syndrome virus [Zang 2018]
- 1.2 s-1 for dUTP (mutant enzyme F166Y, at pH 7.5 and 20°C); white spot syndrome virus [Zang 2018]
- 1.2 s-1 for dUTP (mutant enzyme H145W, in 1 mM HEPES pH 7.5 containing 100 mM KCl and 5 mM MgCl2, at 20°C); Mycobacterium tuberculosis [Takacs 2010]
- 1.2 s-1 for dUTP (wild type enzyme, without MgCl2, in 0.5 mM bicine-NaOH, pH 7.8, at 25°C); Human gammaherpesvirus 4 [Freeman 2009]
- 1.22 s-1 for dUTP (wild type enzyme, in 1 mM HEPES pH 7.5, 100 mM KCl, and 5 mM MgCl2, at 20°C); Mycobacterium tuberculosis [Pecsi 2012]
- 1.3 s-1 for dITP (wild type enzyme, in 50 mM HEPES (pH 7.5), 5 mM MgCl2, 1 mM MnCl2, 0.5 mM NiCl2, at 30°C); Saccharomyces cerevisiae [Tchigvintsev 2011]
- 1.3 s-1 for dUTP (mutant enzyme Q114A, in 50 mM HEPES (pH 7.5), 5 mM MgCl2, 1 mM MnCl2, 0.5 mM NiCl2, at 30°C); Saccharomyces cerevisiae [Tchigvintsev 2011]
- 1.4 s-1 for dTTP (in the presence of 5 mM Mg2+, at pH 8.2 and 25°C); Dugesia ryukyuensis [Alam 2019]
- 1.4 s-1 for dUTP (wild type enzyme, with 1 mM MgCl2, in 0.5 mM bicine-NaOH, pH 7.8, at 25°C); Human gammaherpesvirus 4 [Freeman 2009]
- 1.5 s-1 for dATP (in the presence of 5 mM Mg2+, at pH 8.2 and 25°C); Dugesia ryukyuensis [Alam 2019]
- 1.6 s-1 for dCTP (in the presence of 5 mM Mg2+, at pH 8.2 and 25°C); Dugesia ryukyuensis [Alam 2019]
- 1.6 s-1 for dUTP (wild type enzyme, without MgCl2, with dithiothreitol, in 0.5 mM bicine-NaOH, pH 7.8, at 25°C); Human gammaherpesvirus 4 [Freeman 2009]
- 1.7 s-1 for dUTP (mutant enzyme C4S, with 1 mM MgCl2, in 0.5 mM bicine-NaOH, pH 7.8, at 25°C); Human gammaherpesvirus 4 [Freeman 2009]
- 1.7 s-1 for dUTP (mutant enzyme DELTA170-171, at pH 7.5 and 20°C); white spot syndrome virus [Zang 2018]
- 11 s-1 for dUTP (wild-type enzyme, pH 7.8, room temperature); Escherichia coli [Barabas 2004]
- 11.33 s-1 for dUTP (mutant enzyme F46A, at pH 8.0 and 25°C); Plasmodium falciparum [Recio 2011]
- 11.67 s-1 for dUTP (mutant enzyme K96A, at pH 8.0 and 25°C); Plasmodium falciparum [Recio 2011]
- 11.67 s-1 for dUTP (wild type enzyme, at pH 8.0 and 25°C); Plasmodium falciparum [Recio 2011]
- 12 s-1 for dUTP (mutant enzyme I117A, at pH 8.0 and 25°C); Plasmodium falciparum [Recio 2011]
- 12 s-1 for dUTP (pH 7.5, 25°C); Drosophila melanogaster [Kovari 2004a]
- 12.3 s-1 for dUTP (pH 8.0, 25°C, recombinant enzyme); Campylobacter jejuni [Musso-Buendia 2009]
- 13 s-1 for dCTP (pH 8, 25°C); Leishmania major [Hidalgo-Zarco 2001]
- 13.3 s-1 for dUTP-Mg2+ (pH 7.0, 25°C, recombinant enzyme); Plasmodium falciparum [Quesada-Soriano 2008]
- 14.7 s-1 for dUTP (pH 7.5, 25°C, in the presence of Mg2+ or Mn2+); Escherichia coli [Mustafi 2003]
- 18 s-1 for dUTP (pH 7.5, 25°C, recombinant enzyme); Spbetavirus SPbeta [Persson 2005]
- 2.6 s-1 for dUTP (mutant enzyme R158E, at pH 7.5 and 20°C); white spot syndrome virus [Zang 2018]
- 2.6 s-1 for dUTP (mutant enzyme S115R, at pH 7.5 and 20°C); white spot syndrome virus [Zang 2018]
- 2.7 s-1 for dUTP (mutant enzyme R166S, at pH 7.5 and 20°C); Escherichia coli [Zang 2018]
- 2.8 s-1 for dUTP (25°C); Trypanosoma cruzi [Bernier-Villamor 2002]
- 2.9 s-1 for dGTP (in the presence of 5 mM Mg2+, at pH 8.2 and 25°C); Dugesia ryukyuensis [Alam 2019]
- 24.2 s-1 for dUTP (pH 7.5, 25°C, in the presence of bis(acetylacetonato)oxovanadium(IV)); Escherichia coli [Mustafi 2003]
- 25 s-1 for dUTP; equine infectious anemia virus [Nord 1997]
- 27.3 s-1 for dUTP (pH 7.5, 25°C, in the presence of VO2+ or bis(acetylacetonato)oxovanadium(IV)); Escherichia coli [Mustafi 2003]
- 3 s-1 for dUTP (wild type enzyme, at pH 7.5 and 20°C); Mycobacterium tuberculosis [Nagy 2016]
- 3.1 s-1 for dUTP (mutant enzyme R158W, at pH 7.5 and 20°C); white spot syndrome virus [Zang 2018]
- 3.1 s-1 for dUTP (mutant enzyme R24T/S115R/D170G, at pH 7.5 and 20°C); white spot syndrome virus [Zang 2018]
- 3.2 s-1 for dUTP (mutant enzyme R158A, at pH 7.5 and 20°C); white spot syndrome virus [Zang 2018]
- 3.3 s-1 for dUTP (mutant enzyme R111A, in 50 mM HEPES (pH 7.5), 5 mM MgCl2, 1 mM MnCl2, 0.5 mM NiCl2, at 30°C); Saccharomyces cerevisiae [Tchigvintsev 2011]
- 3.3 s-1 for dUTP (mutant enzyme T22R/R116S, at pH 7.5 and 20°C); Escherichia coli [Zang 2018]
- 3.4 s-1 for dUTP (pH 7.0, 25°C, recombinant enzyme); Plasmodium falciparum [Quesada-Soriano 2008]
- 3.7-5.8 s-1 for dUTP (pH 7.5, 25°C, recombinant wild-type and mutant enzymes); Mycobacterium tuberculosis [Varga 2008]
- 34 s-1 for dUTP (in the presence of 5 mM Mg2+, at pH 8.2 and 25°C); Dugesia ryukyuensis [Alam 2019]
- 38.3 s-1 for dUTP (at 30°C); Escherichia coli [Shlomai 1978]
- 4.1 s-1 for dUTP-Co2+ (pH 7.0, 25°C, recombinant enzyme); Plasmodium falciparum [Quesada-Soriano 2008]
- 4.5 s-1 for dUTP (pH 7.5, 25°C, in the absence of added metal ions); Escherichia coli [Mustafi 2003]
- 4.7 s-1 for dUTP (at pH 7.5 and 20°C); Drosophila virilis [Benedek 2016]
- 48 s-1 for dUTP (in the presence of 5 mM Mn2+, at pH 8.2 and 25°C); Dugesia ryukyuensis [Alam 2019]
- 49 s-1 for dUTP (pH 8, 25°C); Leishmania major [Hidalgo-Zarco 2001]
- 5-15 s-1 for dUTP; Human alphaherpesvirus 1 [Bergman 1998]
- 5.3 s-1 for dUTP-Mn2+ (pH 7.0, 25°C, recombinant enzyme); Plasmodium falciparum [Quesada-Soriano 2008]
- 5.3 s-1 for UTP (mutant enzyme Y88A, in 50 mM HEPES (pH 7.5), 5 mM MgCl2, 1 mM MnCl2, 0.5 mM NiCl2, at 30°C); Saccharomyces cerevisiae [Tchigvintsev 2011]
- 5.4 s-1 for dATP (pH 8, 25°C); Leishmania major [Hidalgo-Zarco 2001]
- 5.5 s-1 for dUTP (mutant enzyme K150E, at pH 7.5 and 20°C); white spot syndrome virus [Zang 2018]
- 5.8 s-1 for dUTP (wild type enzyme, in 1 mM HEPES pH 7.5 containing 100 mM KCl and 5 mM MgCl2, at 20°C); Homo sapiens [Pecsi 2010]
- 5.8-6.2 s-1 for dUTP; Escherichia coli [Palmen 2008]
- 5.9 s-1 for dUTP (mutant enzyme K150A, at pH 7.5 and 20°C); white spot syndrome virus [Zang 2018]
- 58.3 s-1 for dUTP (at 35°C); Escherichia coli [Shlomai 1978]
- 6-9 s-1 for dUTP; Escherichia coli [Larsson 1996b]
- 6.2 s-1 for dUTP (mutant enzyme D170G, at pH 7.5 and 20°C); white spot syndrome virus [Zang 2018]
- 6.3 s-1 for dUTP (mutant enzyme F158W, in 1 mM HEPES pH 7.5 containing 100 mM KCl and 5 mM MgCl2, at 20°C); Homo sapiens [Takacs 2010]
- 6.4 s-1 for dGTP (pH 8, 25°C); Leishmania major [Hidalgo-Zarco 2001]
- 6.58 s-1 for dUTP (pH 7.4, 20°C, recombinant wild-type enzyme); Homo sapiens [Toth 2007]
- 6.8 s-1 for dUTP (mutant enzyme F158W, in 1 mM HEPES pH 7.5 containing 100 mM KCl and 5 mM MgCl2, at 20°C); Homo sapiens [Pecsi 2010]
- 6.8 s-1 for dUTP (pH 8.5, 50°C, recombinant enzyme); Paramecium bursaria Chlorella virus 1 [Zhang 2005]
- 65 s-1 for dUDP (pH 8, 25°C); Leishmania major [Hidalgo-Zarco 2001]
- 7.4 s-1 for dUTP (mutant enzyme V160D, at pH 7.5 and 20°C); white spot syndrome virus [Zang 2018]
- 7.4 s-1 for dUTP (mutant enzyme Y88A, in 50 mM HEPES (pH 7.5), 5 mM MgCl2, 1 mM MnCl2, 0.5 mM NiCl2, at 30°C); Saccharomyces cerevisiae [Tchigvintsev 2011]
- 7.4 s-1 for dUTP (wild type enzyme, at pH 7.5 and 20°C); white spot syndrome virus [Zang 2018]
- 8 s-1 for dUTP (recombinant wild-type and mutant enzymes); Homo sapiens [Varga 2007]
- 8.6 s-1 for dTTP (pH 8, 25°C); Leishmania major [Hidalgo-Zarco 2001]
- 9.17 s-1 for dUTP; Homo sapiens [Caradonna 1984]
- 9.3 s-1 for dUTP (wild type enzyme, at pH 7.5 and 20°C); Escherichia coli [Zang 2018]
- 9.6 s-1 for dUTP (wild type enzyme, in 50 mM HEPES (pH 7.5), 5 mM MgCl2, 1 mM MnCl2, 0.5 mM NiCl2, at 30°C); Saccharomyces cerevisiae [Tchigvintsev 2011]
- 9.7 s-1 for dUTP (pH 7.4, 37°C, recombinant enzyme); Trypanosoma brucei [Castillo-Acosta 2008]

References:
[Greenberg 1962] Greenberg, R.G.; Somerville, R.L. Deoxyuridylate kinase activity and deoxyuridinetriphosphatase in Escherichia coli (1962), Biochemistry, 48, 247-257.
[Price 1975] Price, A.R.; Frato, J. Bacillus subtilis deoxyuridinetriphosphatase and its bacteriophage PBS2-induced inhibitor (1975), J. Biol. Chem., 250, 8804-8811.
[Shlomai 1978] Shlomai, J.; Kornberg, A. Deoxyuridine triphosphatase of Escherichia coli. Purification, properties, and use as a reagent to reduce uracil incorporation into DNA (1978), J. Biol. Chem., 253, 3305-3312.
[Williams 1979] Williams, M.V.; Cheng, Y. Human deoxyuridine triphosphate nucleotidohydrolase. Purification and characterization of the deoxyuridine triphosphate nucleotidohydrolase from acute lymphocytic leukemia (1979), J. Biol. Chem., 254, 2897-2901.
[Wist 1979] Wist, E. Partial purification of deoxyuridine triphosphate nucleotidohydrolase and its effect on DNA synthesis in isolated HeLa cell nuclei (1979), Biochim. Biophys. Acta, 565, 98-106.
[Hokari 1982] Hokari, S.; Sakagishi, Y.; Tsukada, K. Enhanced activity of deoxyuridine 5'-triphosphatase in regenerating rat liver (1982), Biochem. Biophys. Res. Commun., 108, 95-101.
[Ingraham 1982] Ingraham, H.A.; Goulian, M. Deoxyuridine triphosphatase: a potential site of interaction with pyrimidine nucleotide analogues (1982), Biochem. Biophys. Res. Commun., 109, 746-752.
[Caradonna 1984] Caradonna, S.J.; Adamkiewicz, D.M. Purification and properties of the deoxyuridine triphosphate nucleotidohydrolase enzyme derived from HeLa S3 cells. Comparison to a distinct dUTP nucleotidohydrolase induced in herpes simplex virus-infected HeLa S3 cells (1984), J. Biol. Chem., 259, 5459-5464.
[Williams 1984a] Williams, M.V.; Pollack, J.D. Purification and characterization of a dUTPase from Acholeplasma laidlawii B-PG9 (1984), J. Bacteriol., 159, 278-282.
[Williams 1984b] Williams, M.V. Deoxyuridine triphosphate nucleotidohydrolase induced by herpes simplex virus type 1. Purification and characterization of induced enzyme (1984), J. Biol. Chem., 259, 10080-10084.
[Giroir 1987] Giroir, L.E.; Deutsch, W.A. Drosophila deoxyuridine triphosphatase. Purification and characterization (1987), J. Biol. Chem., 262, 130-134.
[Williams 1987] Williams, M.V.; Parris, D.S. Characterization of a herpes simplex virus type 2 deoxyuridine triphosphate nucleotidohydrolase and mapping of a gene conferring type specificity for the enzyme (1987), Virology, 156, 282-292.
[Hokari 1987] Hokari, S.; Sakagishi, Y. Purification and characterization of deoxyuridine triphosphate nucleotidohydrolase from anemic rat spleen: a trimer composition of the enzyme protein (1987), Arch. Biochem. Biophys., 253, 350-356.
[Camacho 2000] Camacho, A.; Hilgado-Zarco, F.; Bernier-Villamor, V.; Ruiz-PeæRez, L.M.; Gonzalez-Pacanowska, D. Properties of Leishmania major dUTP nucleotidohydrolase, a distinct nucleotide-hydrolysing enzyme in kinetoplastids (2000), Biochem. J., 346, 163-168.
[Larsson 1996b] Larsson, G.; Nyman, P.O.; Kvassman, J.O. Kinetic characterization of dUTPase from Escherichia coli (1996), J. Biol. Chem., 271, 24010-24016.
[Roseman 1996] Roseman, N.A.; Evans, R.K.; Mayer, E.L.; Rossi, M.A.; Slabaugh, M.B. Purification and characterization of the vaccinia virus deoxyuridine triphosphatase expressed in Escherichia coli (1996), J. Biol. Chem., 271, 23506-23511.
[Ladner 1996] Ladner, R.D.; McNulty, D.E.; Carr, S.A.; Roberts, G.D.; Caradonna, S.J. Characterization of distinct nuclear and mitochondrial forms of human deoxyuridine triphosphate nucleotidohydrolase (1996), J. Biol. Chem., 271, 7745-7751.
[Nord 1997] Nord, J.; Larsson, G.;Kvassman, J.O.; Rosengren, A.M.; Nyman, P.O. dUTPase from the retrovirus equine infectious anemia virus: specificity, turnover and inhibition (1997), FEBS Lett., 414, 271-274.
[Shao 1997] Shao, H.; Robek, M.D.; Threadgill, D.S.; Mankowski, L.S.; Cameron , C.E.; Fuller, F.J.; Payne, S.L. Characterization and mutational studies of equine infectious anemia virus dUTPase (1997), Biochim. Biophys. Acta, 1339, 181-191.
[Pardo 1990] Pardo, E.G.; Gutierrez, C Cell cycle-and differentiation stage-dependent variation of dUTPase activity in higher plant cells (1990), Exp. Cell Res., 186, 90-98.
[Bergman 1998] Bergman, A.C.; Nyman, P.O.; Larsson, G. Kinetic properties and stereospecificity of the monomeric dUTPase from herpes simplex virus type 1 (1998), FEBS Lett., 441, 327-330.
[Huffman 2003] Huffman, J.L.; Li, H.; White, R.H.; Tainer, J.A. Structural basis for recognition and catalysis by the bifunctional dCTP deaminase and dUTPase from Methanococcus jannaschii (2003), J. Mol. Biol., 331, 885-896.
[Bernier-Villamor 2002] Bernier-Villamor, V.; Camacho, A.; Hidalgo-Zarco, F.; Perez, J.; Ruiz-Perez, L.M.; Gonzalez-Pacanowska, D. Characterization of deoxyuridine 5'-triphosphate nucleotidohydrolase from Trypanosoma cruzi (2002), FEBS Lett., 526, 147-150.
[Kovari 2004a] Kovari, J.; Barabas, O.; Takacs, E.; Bekesi, A.; Dubrovay, Z.; Pongracz, V.; Zagyva, I.; Imre, T.; Szabo, P.; Vertessy, B.G. Altered active site flexibility and a structural metal-binding site in eukaryotic dUTPase: kinetic characterization, folding, and crystallographic studies of the homotrimeric Drosophila enzyme (2004), J. Biol. Chem., 279, 17932-17944.
[Barabas 2004] Barabas, O.; Pongracz, V.; Kovari, J.; Wilmanns, M.; Vertessy, B.G. Structural insights into the catalytic mechanism of phosphate ester hydrolysis by dUTPase (2004), J. Biol. Chem., 279, 42907-42915.
[Mustafi 2003] Mustafi, D.; Bekesi, A.; Vertessy, B.G.; Makinen, M.W. Catalytic and structural role of the metal ion in dUTP pyrophosphatase (2003), Proc. Natl. Acad. Sci. USA, 100, 5670-5675.
[Hidalgo-Zarco 2001] Hidalgo-Zarco, F.; Camacho, A.G.; Bernier-Villamor, V.; Nord, J.; Ruiz-Perez, L.M.; Gonzalez-Pacanowska, D. Kinetic properties and inhibition of the dimeric dUTPase-dUDPase from Leishmania major (2001), Protein Sci., 10, 1426-1433.
[Dominguez-Perez 2004] Dominguez-Perez, I.; Tellez-Sanz, R.; Leal, I.; Ruiz-Perez, L.M.; Gonzalez-Pacanowska, D.; Garcia-Fuentes, L. Calorimetric determination of thermodynamic parameters of 2-dUMP binding to Leishmania major dUTPase (2004), Biochim. Biophys. Acta, 1702, 33-40.
[Zhang 2005] Zhang, Y.; Moriyama, H.; Homma, K.; Van Etten, J.L. Chlorella virus-encoded deoxyuridine triphosphatases exhibit different temperature optima (2005), J. Virol., 79, 9945-9953.
[Kovari 2004b] Kovari, J.; Imre, T.; Szabo, P.; Vertessy, B.G. Mechanistic studies of dUTPases (2004), Nucleosides Nucleotides Nucleic Acids, 23, 1475-1479.
[Persson 2005] Persson, R.; McGeehan, J.; Wilson, K.S. Cloning, expression, purification, and characterisation of the dUTPase encoded by the integrated Bacillus subtilis temperate bacteriophage SPbeta (2005), Protein Expr. Purif., 42, 92-99.
[Whittingham 2005] Whittingham, J.L.; Leal, I.; Nguyen, C.; Kasinathan, G.; Bell, E.; Jones, A.F.; Berry, C.; Benito, A.; Turkenburg, J.P.; Dodson, E.J.; Perez, L.M.; Wilkinson, A.J.; Johansson, N.G.; Brun, R.; Gilbert, I.H.; Pacanowska, D.G.; Wilson, K.S. dUTPase as a platform for antimalarial drug design: structural basis for the selectivity of a class of nucleoside inhibitors (2005), Structure, 13, 329-338.
[Liu 2005] Liu, X.; Yang, F. Identification and function of a shrimp white spot syndrome virus (WSSV) gene that encodes a dUTPase (2005), Virus Res., 110, 21-30.
[Varga 2008] Varga, B.; Barabas, O.; Takacs, E.; Nagy, N.; Nagy, P.; Vertessy, B.G. Active site of mycobacterial dUTPase: structural characteristics and a built-in sensor (2008), Biochem. Biophys. Res. Commun., 373, 8-13.
[Varga 2007] Varga, B.; Barabas, O.; Kovari, J.; Toth, J.; Hunyadi-Gulyas, E.; Klement, E.; Medzihradszky, K.F.; Toelgyesi, F.; Fidy, J.; Vertessy, B.G. Active site closure facilitates juxtaposition of reactant atoms for initiation of catalysis by human dUTPase (2007), FEBS Lett., 581, 4783-4788.
[Toth 2007] Toth, J.; Varga, B.; Kovacs, M.; Malnasi-Csizmadia, A.; Vertessy, B.G. Kinetic mechanism of human dUTPase, an essential nucleotide pyrophosphatase enzyme (2007), J. Biol. Chem., 282, 33572-33582.
[Helt 2008] Helt, S.S.; Thymark, M.; Harris, P.; Aagaard, C.; Dietrich, J.; Larsen, S.; Willemoes, M. Mechanism of dTTP inhibition of the bifunctional dCTP deaminase:dUTPase encoded by Mycobacterium tuberculosis (2008), J. Mol. Biol., 376, 554-569.
[Kovari 2008] Kovari, J.; Barabas, O.; Varga, B.; Bekesi, A.; Toelgyesi, F.; Fidy, J.; Nagy, J.; Vertessy, B.G. Methylene substitution at the alpha-beta bridging position within the phosphate chain of dUDP profoundly perturbs ligand accommodation into the dUTPase active site (2008), Proteins, 71, 308-319.
[Palmen 2008] Palmen, L.G.; Becker, K.; Buelow, L.; Kvassman, J.O. A double role for a strictly conserved serine: further insights into the dUTPase catalytic mechanism (2008), Biochemistry, 47, 7863-7874.
[Quesada-Soriano 2008] Quesada-Soriano, I.; Leal, I.; Casas-Solvas, J.M.; Vargas-Berenguel, A.; Baron, C.; Ruiz-Perez, L.M.; Gonzalez-Pacanowska, D.; Garcia-Fuentes, L. Kinetic and thermodynamic characterization of dUTP hydrolysis by Plasmodium falciparum dUTPase (2008), Biochim. Biophys. Acta, 1784, 1347-1355.
[Castillo-Acosta 2008] Castillo-Acosta, V.M.; Estevez, A.M.; Vidal, A.E.; Ruiz-Perez, L.M.; Gonzalez-Pacanowska, D. Depletion of dimeric all-alpha dUTPase induces DNA strand breaks and impairs cell cycle progression in Trypanosoma brucei (2008), Int. J. Biochem. Cell Biol., 40, 2901-2913.
[Musso-Buendia 2009] Musso-Buendia, J.A.; Vidal, A.E.; Kasinthan, G.; Nguyen, C.; Carrero-Lerida, J.; Ruiz-Perez, L.M.; Wilson, K.; Johansson, N.G.; Gilbert, I.H.; Gonzalez-Pacanowska, D. Kinetic properties and inhibition of the dimeric dUTPase-dUDPase from Campylobacter jejuni (2009), J. Enzyme Inhib. Med. Chem., 24, 111-116.
[Quesada-Soriano 2010] Quesada-Soriano, I.; Casas-Solvas, J.M.; Recio, E.; Ruiz-Perez, L.M.; Vargas-Berenguel, A.; Gonzalez-Pacanowska, D.; Garcia-Fuentes, L. Kinetic properties and specificity of trimeric Plasmodium falciparum and human dUTPases (2010), Biochimie, 92, 178-186.
[Takacs 2010] Takacs, E.; Nagy, G.; Leveles, I.; Harmat, V.; Lopata, A.; Toth, J.; Vertessy, B.G. Direct contacts between conserved motifs of different subunits provide major contribution to active site organization in human and mycobacterial dUTPases (2010), FEBS Lett., 584, 3047-3054.
[Freeman 2009] Freeman, L.; Buisson, M.; Tarbouriech, N.; Van der Heyden, A.; Labbe, P.; Burmeister, W.P. The flexible motif V of Epstein-Barr virus deoxyuridine 5'-triphosphate pyrophosphatase is essential for catalysis (2009), J. Biol. Chem., 284, 25280-25289.
[Palmen 2010] Palmen, L.G.; Kvassman, J.O. Differential inhibition of homotrimeric dUTPases by the 3-azido derivative of dideoxy-UTP (2010), J. Enzyme Inhib. Med. Chem., 25, 146-150.
[Pecsi 2010] Pecsi, I.; Leveles, I.; Harmat, V.; Vertessy, B.G.; Toth, J. Aromatic stacking between nucleobase and enzyme promotes phosphate ester hydrolysis in dUTPase (2010), Nucleic Acids Res., 38, 7179-7186.
[Tchigvintsev 2011] Tchigvintsev, A.; Singer, A.U.; Flick, R.; Petit, P.; Brown, G.; Evdokimova, E.; Savchenko, A.; Yakunin, A.F. Structure and activity of the Saccharomyces cerevisiae dUTP pyrophosphatase DUT1, an essential housekeeping enzyme (2011), Biochem. J., 437, 243-253.
[Recio 2011] Recio, E.; Musso-Buendia, A.; Vidal, A.E.; Ruda, G.F.; Kasinathan, G.; Nguyen, C.; Ruiz-Perez, L.M.; Gilbert, I.H.; Gonzalez-Pacanowska, D. Site-directed mutagenesis provides insights into the selective binding of trityl derivatives to Plasmodium falciparum dUTPase (2011), Eur. J. Med. Chem., 46, 3309-3314.
[Pecsi 2012] Pecsi, I.; Hirmondo, R.; Brown, A.C.; Lopata, A.; Parish, T.; Vertessy, B.G.; Toth, J. The dUTPase enzyme is essential in Mycobacterium smegmatis (2012), PLoS ONE, 7, e37461.
[Alam 2019] Alam, M.S.; Moriyama, H.; Matsumoto, M. Enzyme kinetics of dUTPase from the planarian Dugesia ryukyuensis (2019), BMC Res. Notes, 12, 163 .
[Inoguchi 2015] Inoguchi, N.; Chaiseeda, K.; Yamanishi, M.; Kim, M.K.; Jang, Y.; Bajaj, M.; Chia, C.P.; Becker, D.F.; Moriyama, H. Structural insights into the mechanism defining substrate affinity in Arabidopsis thaliana dUTPase the role of tryptophan 93 in ligand orientation (2015), BMC Res. Notes, 8, 784 .
[Benedek 2016] Benedek, A.; Horvath, A.; Hirmondo, R.; Ozohanics, O.; Bekesi, A.; Modos, K.; Revesz, A.; Vekey, K.; Nagy, G.N.; Vertessy, B.G. Potential steps in the evolution of a fused trimeric all-beta dUTPase involve a catalytically competent fused dimeric intermediate (2016), FEBS J., 283, 3268-3286 .
[Nagy 2016] Nagy, G.N.; Suardiaz, R.; Lopata, A.; Ozohanics, O.; Vekey, K.; Brooks, B.R.; Leveles, I.; Toth, J.; Vertessy, B.G.; Rosta, E. Structural characterization of arginine fingers identification of an arginine finger for the pyrophosphatase dUTPases (2016), J. Am. Chem. Soc., 138, 15035-15045 .
[Zang 2018] Zang, K.; Li, F.; Ma, Q. The dUTPase of white spot syndrome virus assembles its active sites in a noncanonical manner (2018), J. Biol. Chem., 293, 1088-1099 .
[Li 2019b] Li, C.; Chai, Y.; Song, H.; Weng, C.; Qi, J.; Sun, Y.; Gao, G.F. Crystal structure of African swine fever virus dUTPase reveals a potential drug target (2019), mBio, 10, e02483-19 .